Inhibition of the canonical mTORC1 signaling by NLK in response to osmotic stress (Human)
Organism: Homo sapiens
Type: Gene Ontology causal activity model

Activities in causal order:
1. protein serine/threonine kinase activity, enabled by NLK [direct assay: PMID 26588989]
   input: RPTOR [PMID 26588989]
   part of: negative regulation of TORC1 signaling (part of cellular response to osmotic stress) [PMID 26588989]
   directly negatively regulates (-) step 3 (RRAGA protein-membrane adaptor activity) [direct assay: PMID 26588989]; step 2 (RRAGC protein-membrane adaptor activity) [direct assay: PMID 26588989]
2. protein-membrane adaptor activity, enabled by RRAGC [direct assay: PMID 31601708]
   input: TORC1 complex [PMID 31601708]
   occurs in: lysosomal membrane [PMID 31601708]
   part of: protein localization to lysosome (part of positive regulation of TORC1 signaling (part of cellular response to nutrient levels)) [PMID 31601708]
   directly positively regulates (+) step 4 (RHEB protein serine/threonine kinase activator activity) [direct assay: PMID 31601708]
3. protein-membrane adaptor activity, enabled by RRAGA [direct assay: PMID 31601708]
   input: TORC1 complex [PMID 31601708]
   occurs in: lysosomal membrane [PMID 31601708]
   part of: protein localization to lysosome (part of positive regulation of TORC1 signaling (part of cellular response to nutrient levels)) [PMID 31601708]
   directly positively regulates (+) step 4 (RHEB protein serine/threonine kinase activator activity) [direct assay: PMID 31601708]
4. protein serine/threonine kinase activator activity, enabled by RHEB [direct assay: PMID 15854902, PMID 29236692]
   input: MTOR [PMID 15854902, PMID 29236692]
   occurs in: lysosomal membrane [PMID 24529379]
   part of: positive regulation of TORC1 signaling (part of cellular response to nutrient levels) [PMID 29236692]
   directly positively regulates (+) step 6 (MTOR protein serine/threonine kinase activity) [direct assay: PMID 15854902, PMID 29236692]
5. enzyme-substrate adaptor activity, enabled by RPTOR [direct assay: PMID 12747827]
   occurs in: lysosomal membrane [PMID 31601764]
   part of: TORC1 signaling (part of cellular response to nutrient levels) [PMID 12747827]
   directly positively regulates (+) step 6 (MTOR protein serine/threonine kinase activity) [direct assay: PMID 12747827]
6. protein serine/threonine kinase activity, enabled by MTOR [direct assay: PMID 29750193]
   occurs in: lysosomal membrane [PMID 30956113]
   part of: TORC1 signaling (part of cellular response to nutrient levels) [PMID 29750193]

Gene products: MTOR, NLK, RHEB, RPTOR, RRAGA, RRAGC